superpathway of menaquinol-8 biosynthesis I

Source: MetaCyc pathway diagram

Processes:
1. chorismate <=> isochorismate
   catalysed by: MenF (needs or is activated by Mg2+) (inhibited by N-ethylmaleimide, L-dithiothreitol, 2-mercaptoethanol); isochorismate synthase; DhbC; VibC; isochorismate synthase [chloroplast]; PchA; EntC; MenF; salicylate synthase
2. 2-oxoglutarate + isochorismate + H+ => 2-succinyl-5-enolpyruvoyl-6-hydroxy-3-cyclohexene-1-carboxylate + CO2
   catalysed by: AT1G68890 [chloroplast]; MenD; MenD (needs or is activated by Mn2+, thiamine diphosphate, Mg2+) (inhibited by tetrahydrothiamine diphosphate); 2-succinyl-5-enolpyruvyl-6-hydroxy-3-cyclohexene-1-carboxylate synthase
3. 2-succinyl-5-enolpyruvoyl-6-hydroxy-3-cyclohexene-1-carboxylate => (1R,6R)-6-hydroxy-2-succinylcyclohexa-2,4-diene-1-carboxylate + pyruvate
   catalysed by: AT1G68890 [chloroplast]; MenH
4. (1R,6R)-6-hydroxy-2-succinylcyclohexa-2,4-diene-1-carboxylate => 2-succinylbenzoate + H2O
   catalysed by: O-succinylbenzoate synthase; MenC; AT1G68890 [chloroplast]
5. ATP + coenzyme A + 2-succinylbenzoate => AMP + 4-(2'-carboxyphenyl)-4-oxobutyryl-CoA + diphosphate
   catalysed by: MenE (needs or is activated by Mg2+) (inhibited by Hg2+, diethylpyrocarbonate, Fe2+); MenE; O-succinylbenzoate-CoA ligase
6. 4-(2'-carboxyphenyl)-4-oxobutyryl-CoA + H+ => 1,4-dihydroxy-2-naphthoyl-CoA + H2O
   catalysed by: MenB; MenB (needs or is activated by hydrogencarbonate) (inhibited by 1,4-dihydroxy-2-naphthoyl-CoA, nitrate)
7. 1,4-dihydroxy-2-naphthoyl-CoA + H2O => H+ + 2-carboxy-1,4-naphthoquinol + coenzyme A
   catalysed by: MenI; 1,4-dihydroxy-2-naphthoyl-CoA hydrolase; AT1G68890 [chloroplast]; DHNA-CoA thioesterase [peroxisome]
8. 5 IPP + (2E,6E)-farnesyl diphosphate => all-trans-octaprenyl diphosphate + 5 diphosphate
   catalysed by: IspB; solanesyl diphosphate synthase
9. all-trans-octaprenyl diphosphate + 2-carboxy-1,4-naphthoquinol + H+ => CO2 + demethylmenaquinol-8 + diphosphate
   catalysed by: MenA [plasma membrane]
10. SAM + demethylmenaquinol-8 => SAH + menaquinol-8 + H+
   catalysed by: UbiE

Identifier: PWY-5838
